CellML model, repository ModelEngineering/ExplorerSB: Model Status

This CellML model is known to run in both COR and OpenCell to recreate the results of the original model. The units have been checked and they are consistent.
The applicability and usefulness of the new model have been proved by addressing the study of the Brugada syndrome, an important hereditary genetic disease able to cause sudden cardiac death in human patients even without identifiable structural abnormalities. Despite not incorporating independent descriptions for each of the known currents measured through the cell membrane, the model is however capable to correctly reproduce both the healthy and pathological conditions of the epicardial tissue layer, the latter being characterized by the presence of a much deeper notch in the cardiac action potential as a result of a loss of functionality of sodium channels which leaves unopposed the transient outward potassium current.
Despite being able of reproducing a great amount of available experimental data, one important limitation of the proposed minimal model is that it lacks of a complete description of intracellular calcium dynamics. Hence, the model cannot be used to study particular conditions of importance in the generation and development of arrhythmias, such as calcium overload, spontaneous calcium release or calcium-induced alternans. This limitation could be overcome however by coupling our simplified model of the cardiac transmembrane potential to a reduced model of the intracellular calcium cycling of the ventricular myocyte, such as the one suggested by Shiferaw et al. (2003), therefore yielding the first implementation of a second-generation simplified ionic model of the cardiac myocyte.
This model was taken from the PhD thesis of Alfonso Bueno:
Mathematical modeling and spectral simulation of genetic diseases in the human heart, Alfonso Bueno, Department of Mathematics, University of Castilla-La Mancha, Ciudad Real, May 2007.

Component environment
  values: epi = 1, endo = 0, mcell = 0
Component membrane
  values: u = 0, V_0 = -83 mV, V_fi = 2.7 mV
  J_stim = {-1 if time >= 100 and time <= 101; otherwise 0}
  d(u)/dtime = -(J_fi + J_so + J_si + J_stim)
  Vm = V_0 + u * (V_fi - V_0)
Component m
  values: u_m = 0.3
  m = {0 if u < u_m; otherwise 1}
Component p
  values: u_p = 0.13
  p = {0 if u < u_p; otherwise 1}
Component q
  u_q = {0.006 if epi = 1; 0.024 if endo = 1; otherwise 0.1}
  q = {0 if u < u_q; otherwise 1}
Component r
  u_r = {0.006 if epi = 1; 0.006 if endo = 1; otherwise 0.005}
  r = {0 if u < u_r; otherwise 1}
Component fast_inward_current
  u_u = {1.55 if epi = 1; 1.56 if endo = 1; otherwise 1.61}
  tau_fi = {0.11 if epi = 1; 0.104 if endo = 1; otherwise 0.078}
  J_fi = (-m) * v * (u - u_m) * (u_u - u) / tau_fi
Component fast_inward_current_v_gate
  values: v = 1, tau_v_plus = 1.45 ms
  tau_v2_minus = {1150 if epi = 1; 10 if endo = 1; otherwise 1.45}
  tau_v1_minus = {60 if epi = 1; 75 if endo = 1; otherwise 80}
  v_inf = {1 if u < u_q; otherwise 0}
  tau_v_minus = q * tau_v2_minus + (1 - q) * tau_v1_minus
  d(v)/dtime = (1 - m) * (v_inf - v) / tau_v_minus - m * v / tau_v_plus
Component slow_outward_current
  tau_o1 = {400 if epi = 1; 470 if endo = 1; otherwise 410}
  tau_o2 = {6 if epi = 1; 6 if endo = 1; otherwise 7}
  tau_so1 = {30.02 if epi = 1; 40 if endo = 1; otherwise 91}
  tau_so2 = {0.996 if epi = 1; 1.2 if endo = 1; otherwise 0.8}
  k_so = {2.046 if epi = 1; 2 if endo = 1; otherwise 2.1}
  u_so = {0.65 if epi = 1; 0.65 if endo = 1; otherwise 0.6}
  tau_o = (1 - r) * tau_o1 + r * tau_o2
  tau_so = tau_so1 + (tau_so2 - tau_so1) * (1 + tanh(k_so * (u - u_so))) / 2
  J_so = u * (1 - p) / tau_o + p / tau_so
Component slow_inward_current
  tau_si = {1.8875 if epi = 1; 2.9013 if endo = 1; otherwise 3.3849}
  J_si = (-p) * w * s / tau_si
Component slow_inward_current_w_gate
  values: w = 1
  tau_winf = {0.07 if epi = 1; 0.0273 if endo = 1; otherwise 0.01}
  wstar_inf = {0.94 if epi = 1; 0.78 if endo = 1; otherwise 0.5}
  tau_w1_minus = {60 if epi = 1; 6 if endo = 1; otherwise 70}
  tau_w2_minus = {15 if epi = 1; 140 if endo = 1; otherwise 8}
  k_w_minus = {65 if epi = 1; 200 if endo = 1; otherwise 200}
  u_w_minus = {0.03 if epi = 1; 0.016 if endo = 1; otherwise 0.016}
  tau_w_plus = {200 if epi = 1; 280 if endo = 1; otherwise 280}
  w_inf = (1 - r) * (1 - u * 1 / tau_winf) + r * wstar_inf
  tau_w_minus = tau_w1_minus + (tau_w2_minus - tau_w1_minus) * (1 + tanh(k_w_minus * (u - u_w_minus))) / 2
  d(w)/dtime = (1 - r) * (w_inf - w) / tau_w_minus - r * w / tau_w_plus
Component slow_inward_current_s_gate
  values: s = 0, tau_s1 = 2.7342 ms, k_s = 2.0994, u_s = 0.9087
  tau_s2 = {16 if epi = 1; 2 if endo = 1; otherwise 4}
  tau_s = (1 - p) * tau_s1 + p * tau_s2
  d(s)/dtime = ((1 + tanh(k_s * (u - u_s))) / 2 - s) / tau_s